1,2-dioctanoyl-sn-glycero-3-phospho-(1D-myo-inositol) (cpd40214) in ModelSEED biochemistry

formula C25H46O13P, charge -1; SMILES CCCCCCCC(=O)OC[C@H](COP(=O)([O-])O[C@@H]1[C@H](O)[C@H](O)[C@@H](O)[C@H](O)[C@H]1O)OC(=O)CCCCCCC; InChIKey UPUKKDCTWWVPCJ-OZRWLNDDSA-M

Synonyms: (2R)-2,3-bis(octanoyloxy)propyl (1S,2R,3R,4S,5S,6R)-2,3,4,5,6-pentahydroxycyclohexyl phosphate; 1-(1,2-dioctanoyl-sn-glycero-3-phosphono)-1D-myo-inositol(1-)

ChEBI 65221

Formed in:
- H2O + 1,2-dioctanoyl-sn-glycero-3-phospho-(1D-myo-inositol-5-phosphate) => Phosphate + 1,2-dioctanoyl-sn-glycero-3-phospho-(1D-myo-inositol) (rxn51527)
- H2O + 1,2-dioctanoyl-sn-glycero-3-phospho-(1-D-myo-inositol-3-phosphate) => Phosphate + 1,2-dioctanoyl-sn-glycero-3-phospho-(1D-myo-inositol) (rxn51531)
- H2O + 1,2-dioctanoyl-sn-glycero-3-phospho-(1-D-myo-inositol-4-phosphate) => Phosphate + 1,2-dioctanoyl-sn-glycero-3-phospho-(1D-myo-inositol) (rxn52162)